TNNI3: pathway-derived functional interactions
Reactome functional interaction network. Organism: Homo sapiens.

TNNI3 is acted on by [activation] ATP2B4, NOS1.
TNNI3 is acted on by [catalysis, same complex, shared input] MYH3, MYH6, MYH8, MYL1, MYL2, MYL3, MYL4.
TNNI3 is acted on by [catalysis] PRKACA.
TNNI3 is acted on by [expression control] CTCF, EP300.
TNNI3 is functionally linked, without direction, to [same complex] ACTN2, ACTN3, DES, DMD, MYBPC1, MYBPC2, MYBPC3, NEB, TCAP, TMOD1, TNNC1, TNNC2, TNNT1, TNNT2, TNNT3, TPM1, TPM2, TPM3, TPM4, TTN, VIM.